Signed signalling graph, receptors to effectors. Organism: Homo sapiens.

- 102723407 activates (+) FCGR3A CRK; FCGR3A SYK; FCGR2A CRK; FCGR2A SYK; FCGR1A CRK; FCGR1A SYK
- ASAP1 (any of ASAP1, ASAP3, ASAP2) activates (+) ARF6
- PTPRC activates (+) HCK
- HCK (any of HCK, LYN) activates (+) FCGR3A CRK; FCGR3A SYK; FCGR2A CRK; FCGR2A SYK; FCGR1A CRK; FCGR1A SYK; PIK3R5 GAB2
- FCGR1A SYK activates (+) 1-phosphatidyl-1D-myo-inositol 3,4,5-trisphosphate PLCG1; VAV3; PLD1; ARF6; PIK3R5 LAT; PIK3R5 GAB2
- FCGR1A CRK (any of FCGR1A, CRK, CRKL) activates (+) DOCK2
- FCGR2A SYK activates (+) 1-phosphatidyl-1D-myo-inositol 3,4,5-trisphosphate PLCG1; VAV3; PLD1; ARF6; PIK3R5 LAT; PIK3R5 GAB2
- FCGR2A CRK (any of FCGR2A, CRK, CRKL) activates (+) DOCK2
- FCGR3A SYK activates (+) 1-phosphatidyl-1D-myo-inositol 3,4,5-trisphosphate PLCG1; VAV3; PLD1; ARF6; PIK3R5 LAT; PIK3R5 GAB2
- PIK3R5 GAB2 (any of PIK3R5, PIK3CA, PIK3CB, PIK3CD, PIK3CG, PIK3R1, PIK3R2, PIK3R3, GAB2) activates (+) 1-phosphatidyl-1D-myo-inositol 3,4,5-trisphosphate PLCG1; AKT3; DNM2 AMPH
- PIK3R5 LAT (any of PIK3R5, PIK3CA, PIK3CB, PIK3CD, PIK3CG, PIK3R1, PIK3R2, PIK3R3, LAT) activates (+) 1-phosphatidyl-1D-myo-inositol 3,4,5-trisphosphate PLCG1; AKT3; DNM2 AMPH
- DNM2 AMPH (any of DNM2, AMPH, BIN1) activates (+) Endocytosis
- AKT3 (any of AKT3, AKT1, AKT2) activates (+) RPS6KB1
- RPS6KB1 (any of RPS6KB1, RPS6KB2) activates (+) Cell cycle
- 1-phosphatidyl-1D-myo-inositol 3,4,5-trisphosphate PLCG1 activates (+) 1D-myo-inositol 1,4,5-trisphosphate; diglyceride; PLD1; MYO10
- MYO10 activates (+) Transport
- 1D-myo-inositol 1,4,5-trisphosphate activates (+) calcium atom
- ARF6 activates (+) PLD1; PIP5K1C
- PLD1 (any of PLD1, PLD2) activates (+) phosphatidic acid; SPHK2
- SPHK2 (any of SPHK2, SPHK1) activates (+) sphingosine 1-phosphate
- sphingosine 1-phosphate activates (+) calcium atom
- calcium atom activates (+) 1-phosphatidyl-1D-myo-inositol 4,5-bisphosphate GSN; PRKCA
- PRKCA (any of PRKCA, PRKCB, PRKCG) activates (+) PLA2G6; NCF1
- phosphatidic acid activates (+) PIP5K1C; PPAP2A
- PPAP2A (any of PLPP1, PLPP2, PLPP3) activates (+) diglyceride
- diglyceride activates (+) PRKCD
- PRKCD (any of PRKCD, PRKCE) activates (+) RAF1; PLA2G6
- PRKCD (any of PRKCD, PRKCE) inhibits (-) MARCKS
- PLA2G6 activates (+) Lipid degradation
- RAF1 activates (+) MAP2K1
- MAP2K1 activates (+) MAPK1
- MAPK1 (any of MAPK1, MAPK3) activates (+) PLA2G4B
- PLA2G4B (any of PLA2G4B, PLA2G4E, PLA2G4F, PLA2G4D, PLA2G4A) activates (+) Lipid degradation
- VAV3 (any of VAV3, VAV1, VAV2) activates (+) RAC1; CDC42
- CDC42 activates (+) WAS VASP
- FCGR3A CRK (any of FCGR3A, CRK, CRKL) activates (+) DOCK2
- DOCK2 activates (+) RAC1
- RAC1 (any of RAC1, RAC2) activates (+) WASF2; PAK1; PIP5K1C; ARF6
- ARF6 activates (+) Cell cycle
- PIP5K1C (any of PIP5K1C, PIP5K1A, PIP5K1B) activates (+) WAS; WAS VASP; 1-phosphatidyl-1D-myo-inositol 4,5-bisphosphate GSN
- 1-phosphatidyl-1D-myo-inositol 4,5-bisphosphate GSN activates (+) Cilium biogenesis/degradation
- WAS VASP (any of WAS, WASL, VASP) activates (+) ARPC5
- WAS (any of WAS, WASL) activates (+) Cell cycle
- PAK1 activates (+) LIMK1
- LIMK1 (any of LIMK1, LIMK2) inhibits (-) CFL1
- WASF2 (any of WASF2, WASF3, WASF1) activates (+) ARPC5

Genes (90): AKT1, AKT2, AKT3, AMPH, ARF6, ARPC1A, ARPC1B, ARPC2, ARPC3, ARPC4, ARPC5, ARPC5L, ASAP1, ASAP2, ASAP3, BIN1, CDC42, CFL1, CFL2, CRK, CRKL, DNM2, DOCK2, FCGR1A, FCGR2A, FCGR3A, GAB2, GSN, HCK, LAT, LIMK1, LIMK2, LOC102723407, LYN, MAP2K1, MAPK1, MAPK3, MARCKS, MARCKSL1, MYO10, NCF1, PAK1, PIK3CA, PIK3CB, PIK3CD, PIK3CG, PIK3R1, PIK3R2, PIK3R3, PIK3R5, PIP5K1A, PIP5K1B, PIP5K1C, PLA2G4A, PLA2G4B, PLA2G4D, PLA2G4E, PLA2G4F, PLA2G6, PLCG1, PLCG2, PLD1, PLD2, PLPP1, PLPP2, PLPP3, PRKCA, PRKCB, PRKCD, PRKCE, PRKCG, PTPRC, RAC1, RAC2, RAF1, RPS6KB1, RPS6KB2, SCIN, SPHK1, SPHK2, SYK, VASP, VAV1, VAV2, VAV3, WAS, WASF1, WASF2, WASF3, WASL

Pathway: Fc gamma R-mediated phagocytosis